# IP3 kinase B
Class: enzyme
Family: Inositol 1,4,5-trisphosphate 3-kinases
Genes: human ITPKB; mouse Itpkb; rat Itpkb

Ligands:
1. GNF362 (inhibitor, inhibition; pIC50 8.1; human; PMID 26121493)